MMD2 (Homo sapiens): relations recorded in Comparative Toxicogenomics Database
Pathway Commons computed the links between genes from records about chemicals. Many just mean that two genes share a chemical or a treatment in the cited papers.

MMD2 is affected by (+)-catechin [PMID 24763279]; CGP 52608 [PMID 28238834]; aflatoxin B1 [PMID 30157460]; benzo[a]pyrene [PMID 27901495]; benzo[e]pyrene [PMID 30157460]; ethylparaben [PMID 37690743]; methapyrilene [PMID 30157460]; perfluorononanoic acid [PMID 25812627]; perfluorooctanoic acid [PMID 25812627].
MMD2 is in a complex with RORA.